LCE2C
Organism: Homo sapiens
Identifier: Q5TA81
Protein name: Late cornified envelope protein 2C

Regulation collected from pathway and interaction resources:
- Binding partners, no direction known: KRTAP4-12 [HuRI, IntAct; PMID 32296183]; KRTAP4-5 [HuRI, IntAct; PMID 32296183]; LCE2B [HuRI, IntAct; PMID 32296183]

Intercellular roles and location: intracellular